Shp2 and Pten in leukemia and anemia
Treating leukemia at the risk of inducing severe anemia. Wendy S. Chen, et al. Exp Hematol. ;44(5):329-331. PMC5331859, F1

Shp2 and Pten in leukemia and anemia. (A) Simplified hematopoietic lineage tree marked with the effects of targeted gene deletion. The red and green arrows indicate increases and decreases in the cell populations in Shp2 KO (SKO) and Pten KO (PKO), respectively. Ablation of Shp2 compromised the effect of Pten deletion in myelopoiesis. The blue arrow specifically denotes the combined effect of dual Shp2 and Pten knockout in DKO mice. The increase in BFU-E was followed by a dramatic decrease in CFU-E in DKO mice, which along with elevated reactive oxygen species, impaired survival, and other defects, eventually leads to severe anemia. (B) Pten deficiency promotes leukemia development and also causes mild anemia. Shp2 inhibitor can suppress the leukemogenic effect of Pten loss, but may trigger severe anemia in the background of Pten deficiency. This calls for caution and genetic screening for Pten mutations or deficiency in cancer patients before prescription of pharmaceuticals designed to suppress the Ras–Erk pathway. BFU-E = Erythroid burst-forming units; CFU-E = erythroid colony-forming units; MPP = multipotent progenitors; CMP = common myeloid progenitors; CLP = common lymphoid progenitors; MEP = megakaryocyte/erythrocyte progenitors; GMP = granulocyte/macrophage progenitors; Pro-L = prolymphocytes; Lym = lymphocytes; RBC = red blood cells.
